Curated chemical-gene interactions, Comparative Toxicogenomics Database
Organism: Propylea japonica

Interactions in context:
- ACE1 protein polymorphism affects the susceptibility to the compound (PMID 28747242)

Effects on cell and tissue processes:
- [the compound results in increased negative regulation of hydrolase activity] which results in decreased acetylcholinesterase activity, in Tissues (PMID 28747242)
- the compound results in increased negative regulation of hydrolase activity, in Tissues (PMID 28747242)

Compound: methamidophos (MeSH C014655)
